microRNA: hsa-miR-4286
Species: Homo sapiens
Database: miRTarBase
Content: experimentally tested microRNA to target interactions; genes are those of the organism named

Repressed targets with strong evidence (2):
- HDAC3 (histone deacetylase 3): Immunofluorescence, Luciferase reporter assay, Western blotting (site GUUUUCAAGUGUGGGGA); PMID 33973278
- SYT7 (synaptotagmin 7): Luciferase reporter assay, Immunohistochemistry (IHC); PMID 31663645

Weak evidence from CLASH, PMID 23622248 (1):
- PDCD11 (programmed cell death 11)

Weak evidence from HITS-CLIP, PMID 19536157 (22):
- ZNF79 (zinc finger protein 79)
- CYYR1 (cysteine and tyrosine rich 1)
- DIRAS1 (DIRAS family GTPase 1)
- RIMS3 (regulating synaptic membrane exocytosis 3)
- RGP1 (RGP1 partner of RAB6A GEF complex)
- KHSRP (KH-type splicing regulatory protein)
- TNPO3 (transportin 3)
- PGK1 (phosphoglycerate kinase 1)
- TMSB4X (thymosin beta 4 X-linked)
- GPR55 (G protein-coupled receptor 55)
- FPGS (folylpolyglutamate synthase)
- ZFP64 (ZFP64 zinc finger protein)
- ZNF35 (zinc finger protein 35)
- SREBF1 (sterol regulatory element binding transcription factor 1)
- SLC39A13 (solute carrier family 39 member 13)
- PEX16 (peroxisomal biogenesis factor 16)
- SLFN5 (schlafen family member 5)
- CDCA4 (cell division cycle associated 4)
- ATP13A4 (ATPase 13A4)
- RIMBP2 (RIMS binding protein 2)
- CLDN1 (claudin 1)
- MAPK1 (mitogen-activated protein kinase 1)

Weak evidence from HITS-CLIP, PMID 23313552 (2):
SCAI TSC22D2

Weak evidence from HITS-CLIP, PMID 23824327 (31):
APOL6, HMGA1, NOM1, PRKAG1, GOSR1, SUN2, NFYA, UBXN11, FBH1, RPS6, CACNA1E, ASB16, MRM2, HSPA4, XRRA1, PIK3C2B, TMEM109, SLC66A2, SIRPA, ZBTB20, BBS5, ANKFY1, CLEC2D, TRPC4AP, ATP1A3,
REL, ZNF362, TP53, PSMG1, CCBE1, PRR15

Weak evidence from PAR-CLIP, PMID 20371350 (7):
- APLN (apelin)
- ATG2A (autophagy related 2A)
- EPB41L1 (erythrocyte membrane protein band 4.1 like 1)
- SLC6A17 (solute carrier family 6 member 17)
- TRAF3 (TNF receptor associated factor 3)
- ZBTB7A (zinc finger and BTB domain containing 7A)
- ZNF516 (zinc finger protein 516)

Weak evidence from PAR-CLIP, PMID 21572407 (2):
CLIP1 ZNF781

Weak evidence from PAR-CLIP, PMID 22012620 (16):
ACBD7, ADRA2B, AHSA2P, C2orf15, CASTOR3P, FCGR3B, HOXA13, LDLR, MRPL30, NUDT5, PGPEP1, RAPGEF3, SCNN1G, SEC61A2, SLC5A2, ST6GALNAC3

Weak evidence from PAR-CLIP, PMID 22100165 (2):
- DCTN5 (dynactin subunit 5)
- KSR1 (kinase suppressor of ras 1)

Weak evidence from PAR-CLIP, PMID 22291592 (2):
- GPS1 (G protein pathway suppressor 1)
- TBX15 (T-box transcription factor 15)

Weak evidence from PAR-CLIP, PMID 23446348 (7):
- MAN1A2 (mannosidase alpha class 1A member 2)
- NSD1 (nuclear receptor binding SET domain protein 1)
- SAR1A (secretion associated Ras related GTPase 1A)
- RABGAP1 (RAB GTPase activating protein 1)
- IP6K1 (inositol hexakisphosphate kinase 1)
- SEMA4D (semaphorin 4D)
- TMEM151B (transmembrane protein 151B)

Weak evidence from PAR-CLIP, PMID 23592263 (7):
FURIN, KIAA1217, KLHDC3, MKNK2, R3HDM4, TAOK1, ZNF354B

Weak evidence from PAR-CLIP, PMID 23708386 (2):
- LYRM4 (LYR motif containing 4)
- ZBTB39 (zinc finger and BTB domain containing 39)

Weak evidence from PAR-CLIP, PMID 24398324 (2):
- TSKU (tsukushi, small leucine rich proteoglycan)
- RRN3 (RNA polymerase I transcription factor RRN3)

Weak evidence from PAR-CLIP, PMID 26701625 (7):
- BBC3 (BCL2 binding component 3)
- DCAF11 (DDB1 and CUL4 associated factor 11)
- GMEB2 (glucocorticoid modulatory element binding protein 2)
- LIF (LIF interleukin 6 family cytokine)
- PHF1 (PHD finger protein 1)
- SETDB1 (SET domain bifurcated histone lysine methyltransferase 1)
- SLC37A2 (solute carrier family 37 member 2)

Weak evidence from PAR-CLIP, PMID 27292025 (7):
ARFGEF3, CEP57, GLRX3, LRRC1, NSG2, TOR1B, WASF2
